Class: enzyme

Ligands:
1. ML324 (inhibitor, inhibition; pIC50 6.0; human; PMID 24260783)
2. compound 6a [PMID: 18942826] (inhibitor, inhibition; pIC50 5.8; human; PMID 18942826)

Target: lysine demethylase 4E
Family: Histone demethylases
Genes: human KDM4E